Automatic matches of the figure's words to Homo sapiens gene names (unchecked): DCSTAMP, ACP5, CTSK

Caption: Schematic diagram and potential mechanisms of sotrastaurin inhibition effect on osteoclast resorption. Sotrastaurin inhibits osteoclast resorption activity by inhibiting PKCδ/ MAPKs/ (c‐Fos/c‐Jun)/ NFATc1 signalling pathway
Paper: Sotrastaurin, a PKC inhibitor, attenuates RANKL‐induced bone resorption and attenuates osteochondral pathologies associated with the development of OA. Cong Pang, et al. J Cell Mol Med. 2020 Aug;24(15):8452-8465. PMC7412701, FIGURE 6
Pathway figure: Schematic diagram and potential mechanisms of sotrastaurin inhibition effect on osteoclast resorption
